TXLNG2P: innate immunity interactions
Curated in InnateDB. Organism: Homo sapiens.

- Complex of 12 interactors (physical association). anti tag coimmunoprecipitation, epithelial cell, embryonic kidney cell line, PMID 21903422
- Complex of 22 interactors (physical association). anti tag coimmunoprecipitation, epithelial cell, embryonic kidney cell line, PMID 21903422
- Complex of 4 interactors (physical association). anti tag coimmunoprecipitation, epithelial cell, embryonic kidney cell line, PMID 21903422
- Complex of 6 interactors (physical association). anti tag coimmunoprecipitation, epithelial cell, embryonic kidney cell line, PMID 21903422